Organism: Mus musculus
Source: PhosphoSitePlus regulatory sites

Modified sites with a known effect (2):
- Y672 phosphorylation: YSRGESIyDAFVIYS | domain TIR | function: phosphorylation | process: transcription, induced; signaling pathway regulation | PMID 37058370
- Y749 phosphorylation: SRWCIFEyEIAQTWQ | function: protein stabilization | process: transcription, induced | PMID 37058370

Protein: Tlr4 (toll-like receptor 4)
Protein type: Membrane protein, integral; Receptor, misc.
UniProt: Q9QUK6
